MNXR151694: Glycylpeptide N tetradecanoyltransferase

Reaction: tetradecanoyl-CoA + Glycylpeptide = CoA + N Tetradecanoylglycylpeptide
Not balanced or not checked.
Compounds:
- tetradecanoyl-CoA (MNXM1104283; chebi:57385), C35H58N7O17P3S, charge -4, SMILES CCCCCCCCCCCCCC(=O)SCCNC(=O)CCNC(=O)[C@H](O)C(C)(C)COP(=O)([O-])OP(=O)([O-])OC[C@H]1O[C@@H](N2C=NC3=C2N=CN=C3N)[C@H](O)[C@@H]1OP(=O)([O-])[O-]
- Glycylpeptide (MNXM729764; biggM:glp)
- CoA (MNXM727276; chebi:57287), C21H32N7O16P3S, charge -4, SMILES CC(C)(COP(=O)([O-])OP(=O)([O-])OC[C@H]1O[C@@H](N2C=NC3=C2N=CN=C3N)[C@H](O)[C@@H]1OP(=O)([O-])[O-])[C@@H](O)C(=O)NCCC(=O)NCCS
- N Tetradecanoylglycylpeptide (MNXM739032; biggM:tglp)
EC numbers: 2.3.1.97 (glycylpeptide N-tetradecanoyltransferase)

The same reaction in each source database:
- BiGG GLPT (Glycylpeptide N tetradecanoyltransferase): Coenzyme A + N Tetradecanoylglycylpeptide C18H32N2O4R = Tetradecanoyl-CoA (n-C14:0CoA) + Glycylpeptide C4H7N2O3R
